MNXR175713: R526-RXN.c

Reaction: dichloromethane (MNXM3262) + chloride (MNXM735978) = chloroform (MNXM5083)
Not balanced or not checked.
Compounds:
- dichloromethane (MNXM3262; chebi:15767), CH2Cl2, charge 0, SMILES [H]C([H])(Cl)Cl
- chloride (MNXM735978; chebi:17996), Cl, charge -1, SMILES [Cl-]
- chloroform (MNXM5083; chebi:35255), CHCl3, charge 0, SMILES [H]C(Cl)(Cl)Cl

The same reaction in each source database:
- ModelSEED rxn20735 (R526-RXN.c): H+ + Chloroform = Cl- + Dichloromethane
